ModelSEED biochemistry: reactions without an EC number (Primary Database) (part 40 of 108)

21104 reactions.

H2O + CPD-20642 <=> H+ + 5-Oxoproline + CPD-20643
  unnamed reaction, rxn46774; MetaCyc RXN-19148; not balanced as written (MI:-:-1/H:2|CI:2)
O2 + 2 H+ + 1,2-(9Z,12Z-octadecadienoyl)-3-O-beta-D-galactosyl-sn-glycerol + 2 Reduced-ferredoxins <=> 2 H2O + 1-18:3-2-18:2-monogalactosyldiacylglycerol + 2 Oxidized-ferredoxins
  unnamed reaction, rxn46775; MetaCyc RXN-8366
O2 + Reduced flavin + FLAVANONES <=> H2O + Flavin + 2-Hydroxyflavanones
  unnamed reaction, rxn46776; MetaCyc RXN-19645; not balanced as written (MI:H:3/O:2/R:-4|CI:-1)
H+ + Methanol + MTAC <=> H2O
  unnamed reaction, rxn46777; MetaCyc RXN-8095; not balanced as written (MI:C:-55/Co:-1/H:-83/N:-14/O:-9/R:-2|CI:-2)
ATP + CoA + 3-amino-3-oxopropanoate <=> PPi + AMP + Malonamoyl-CoA
  unnamed reaction, rxn46778; dG'0 -2.8 +/- 0.4 kcal/mol (eQuilibrator); MetaCyc RXN-16576
3 H+ + BET + 2 e- <=> Betaine aldehyde hydrate
  unnamed reaction, rxn46779; MetaCyc RXN-17759; not balanced as written (MI:R:-2|CI:-2)
H2O + 4-O-acetyl-UDP-N-acetylglucosamine => UDP + H+ + 4-O-acetyl-N-acetylmannosamine
  4-O-acetyl-UDP-N-acetylglucosamine 2-epimerase (hydrolyzing), rxn46780; dG'0 -5.2 +/- 0.4 kcal/mol (eQuilibrator); MetaCyc RXN-15653
NADP + DIHYDROFOLATE-GLU-N <=> NADPH + H+ + Folates
  unnamed reaction, rxn46781; MetaCyc RXN-18357
(2R,4E)-2-amino-5-({[(2S,3R)-2-hydroxy-3-(1H-indol-3-yl)butanamido]methanimidoyl}amino)pent-4-enoate => N-demethylindolmycin + (2S)-2-amino-5-iminopentanoate
  unnamed reaction, rxn46782; MetaCyc RXN-17532
UDP-glucose + (R)-3,4-dihydroxymandelonitrile <=> UDP + H+ + 3,4-dihydroxymandelonitrile beta-D-glucoside
  3,4-dihydroxymandelonitrile glucosyltransferase, rxn46784; dG'0 -2.0 +/- 0.6 kcal/mol (eQuilibrator); MetaCyc RXN-13598
NAD-P-OR-NOP + 1,10,19,22,23,24-hexahydro-2,8,12,17-tetramethyl-1,19-dioxo-13,18-divinylbiline-3,7-dipropanoate <=> H+ + NADH-P-OR-NOP + 3,7-bis(2-carboxyethyl)-2,8,12,17-tetramethyl-13,18-divinylbilin-1,19(21H,24H)-dione
  unnamed reaction, rxn46785; MetaCyc RXN-18345
ATP + Malonate + ACP <=> PPi + AMP
  unnamed reaction, rxn46786; MetaCyc RXN-12360; not balanced as written (MI:C:-14/H:-23/N:-2/O:-10/P:-1/R:-1/S:-1|CI:3)
des-acyl avenacin A + N-methylanthraniloyl-beta-D-glucopyranose <=> D-Glucose + Avenacin A-1
  des-acyl avenacin A acyltransferase, rxn46787; MetaCyc RXN-15388
H2O + 3-Methyl-2-oxobutanoate + METHYLENE-THF-GLU-N <=> 2-Dehydropantoate + THF-GLU-N
  unnamed reaction, rxn46788; MetaCyc 3-CH3-2-OXOBUTANOATE-OH-CH3-XFER-RXN
NADPH + O2 + H+ + desmethylanthrotainin => H2O + NADP + 5-hydroxy-desmethylanthrotainin
  desmethyl-anthrotainine 5-hydroxylase, rxn46789; MetaCyc RXN-16580
O2 + Donor-H2 + ferroheme o <=> H2O + Acceptor + ferroheme i
  unnamed reaction, rxn46790; MetaCyc RXN-18428; not balanced as written (CPDFORMERROR)
S-Adenosyl-L-methionine + 16S-rRNA-cytidine1402 <=> S-Adenosyl-homocysteine + N3-Methylcytosine-32-tRNA-Thr
  S-adenosyl-L-methionine:tRNAThr (cytosine32-N3)-methyltransferase, rxn46791; MetaCyc RXN-13998
H2O2 + 2 H+ + I- + RH <=> 2 H2O + Iodides
  unnamed reaction, rxn46793; MetaCyc RXN-11337; not balanced as written (CI:-1)
presaframycin <=> saframycin A
  unnamed reaction, rxn46794; MetaCyc RXN-16716; not balanced as written (MI:C:1/H:-5/R:-1)
O2 + 3-mercaptopropanoic acid => H+ + 3-sulfinopropanoate
  unnamed reaction, rxn46795; MetaCyc RXN-15364; Rhea 53776, 53777, 53778, 53779
ATP + L-Tryptophan + Acetoacetyl-ACP <=> PPi + AMP + 2 H+ + ACP + alpha-acetyl-gamma-(beta-indolyl)methyltetramate
  cAATRP synthetase, rxn46796; MetaCyc RXN-15811
Charged-ARG-tRNAs + Proteins-With-N-Terminal-Asp <=> ARG-tRNAs + L-arginyl-L-aspartyl-Peptides
  unnamed reaction, rxn46797; MetaCyc RXN-17889
ATP + S-Adenosyl-L-methionine + L-Phenylalanine + CPD-17918 <=> PPi + AMP + S-Adenosyl-homocysteine + 2 H+ + CPD-17919
  aureobasidin A synthetase, rxn46798; MetaCyc RXN-16640
O2 + Gibberellin A9 + Reduced flavin <=> H2O + H+ + Flavin + 16alpha, 17-epoxy GA9
  unnamed reaction, rxn46799; MetaCyc RXN-11388
S-Adenosyl-L-methionine + 5,6-dihydroxy-2-(4-hydroxyphenyl)-7-methoxy-4H-1-benzopyran-4-one <=> S-Adenosyl-homocysteine + H+ + Scrophulein
  scutellarein 7-methylester 6-O-methyltransferase, rxn46800; MetaCyc RXN-15528
H2O + 2-Formylaminobenzaldehyde => Formate + H+ + O-aminobenzaldehyde
  unnamed reaction, rxn46801; MetaCyc RXN-15187
UDPglucuronate + 3,8-dihydroxy-urolithin => UDP + H+ + urolithin A 3-O-glucuronide
  unnamed reaction, rxn46802; dG'0 -17.5 +/- 0.5 kcal/mol (eQuilibrator); MetaCyc RXN-19225
8(R)-HPETE => H2O + (5Z,9E,11Z,14Z)-8-oxoicosa-5,9,11,14-tetraenoate
  unnamed reaction, rxn46803; MetaCyc RXN-14944; Rhea 37935, 37936, 37937, 37938
3 O2 + 3 Reduced flavin + Terpendole E <=> 4 H2O + Formate + 4 H+ + 3 Flavin + terpendole B
  unnamed reaction, rxn46804; MetaCyc RXN-19725
2 H2O + 2 S-Adenosyl-L-methionine + 12,18-didecarboxysiroheme <=> 2 L-Methionine + 2 H+ + 2 Propionate + 2 5'-Deoxyadenosine + pre-heme d1
  unnamed reaction, rxn46806; MetaCyc RXN-15806
Cys-Cys-HlmE <=> H+ + 4N-2mthio-5oxo-3Spyrrolidine-2-COOH-HlmE
  unnamed reaction, rxn46810; MetaCyc RXN-16877
H2O + S-Adenosyl-L-methionine + a cis,cis-delta19-37-C56:2-[acp] <=> S-Adenosyl-homocysteine + H+ + a cis-delta19-37-hydroxy-38-methyl-C57:1-[acp]
  cis,cis-delta19-37-C56:2-[acp] methyltransferase-hydroxylase, rxn46811; MetaCyc RXN1G-2527
O2 + 2 H+ + 2 Reduced-ferredoxins + Deoxypseudomonic-Acid-B-ACP <=> 2 H2O + 2 Oxidized-ferredoxins + Deoxy-MupU-Product
  unnamed reaction, rxn46813; MetaCyc RXN-19867
S-Adenosyl-L-methionine + Esculetin <=> S-Adenosyl-homocysteine + H+ + Isoscopoletin
  unnamed reaction, rxn46814; MetaCyc RXN-13474; Rhea 68944, 68945, 68946, 68947
H2O + L-glucono-1,5-lactone <=> H+ + L-gluconate
  L-gluconolactonase, rxn46816; dG'0 -4.3 +/- 0.6 kcal/mol (eQuilibrator); MetaCyc RXN-13772
Mirtillin + 1-Feruloyl-D-glucose <=> H+ + Ferulate + Delphinidin 3,7-di-O-beta-D-glucoside
  delphinidin 3-O-glucoside 7-O-glucosyltransferase, rxn46818; MetaCyc RXN-14448
UDP-glucose + Apigeninidin => UDP + H+ + apigeninidin 5-O-glucoside
  unnamed reaction, rxn46819; dG'0 -18.5 +/- 0.5 kcal/mol (eQuilibrator); MetaCyc RXN-14427
O2 + gamma-Coniceine + Donor-H2 <=> H2O + H+ + Acceptor + 5-hydroxy-gamma-coniceine
  pseudo-conhydrine hydroxylase, rxn46821; MetaCyc RXN-13524; not balanced as written (CPDFORMERROR)
4-(beta-D-ribofuranosyl)aminobenzene-5'-phosphate + [1-(2-amino-7-methyl-4-oxo-7,8-dihydro-3H-pteridin-6-yl)]ethyl diphosphate => PPi + [1-(2-amino-7-methyl-4-oxo-7,8-dihydro-3H-pteridin-6-yl)]ethyl-4-(beta-D-ribofuranosyl)aminobenzene 5'-phosphate
  unnamed reaction, rxn46822; MetaCyc RXN-15734
5-Methylthioadenosine + N4-bis(aminopropyl)spermidine => S-Adenosylmethioninamine + N4-aminopropylspermidine
  unnamed reaction, rxn46824; MetaCyc RXN-15865; Rhea 42872, 42873, 42874, 42875
3R-9Z-3-hydroxy-octadec-9-enoyl-ACPs <=> H2O + 2E-9Z-octadeca-2-9-dienoyl-ACPs
  unnamed reaction, rxn46825; MetaCyc RXN-16627
Mirtillin + 1-O-beta-D-malylglucose <=> D-Glucose + delphinidin 3-O-(6"-O-malyl-beta-D-glucoside)
  unnamed reaction, rxn46826; dG'0 -2.1 +/- 0.4 kcal/mol (eQuilibrator); MetaCyc RXN-14445
O2 + 2 H+ + 2 FERROCYTOCHROME-B5 + CPD-17396 <=> 2 H2O + 2 FERRICYTOCHROME-B5 + CPD-17397
  unnamed reaction, rxn46827; MetaCyc RXN-16149
O2 + Reduced flavin + fenbendazole <=> H2O + H+ + Flavin + fenbendazole S-oxide
  unnamed reaction, rxn46828; MetaCyc RXN-19054
O2 + 2-Oxoglutarate + H+ + Cl- + ambiguine I => H2O + CO2 + Succinate + ambiguine E
  unnamed reaction, rxn46830; MetaCyc RXN-19289
H2O + (S)-3-Hydroxybutyryl-CoA => CoA + H+ + (S)-3-Hydroxybutanoate
  unnamed reaction, rxn46831; dG'0 -5.0 +/- 0.6 kcal/mol (eQuilibrator); MetaCyc RXN-14251; Rhea 65208, 65209, 65210, 65211
H2O + Protein-Lysine-Aminocarbinol <=> D-Lactate + Protein-L-lysine
  unnamed reaction, rxn46832; MetaCyc RXN-17632
3 O2 + 5 H+ + 4,4-Dimethyl-5alpha-cholest-7-en-3beta-ol + 6 FERROCYTOCHROME-B5 <=> 4 H2O + 3beta-Hydroxy-4beta-methyl-5alpha-cholest-7-ene-4alpha-carboxylate + 6 FERRICYTOCHROME-B5
  unnamed reaction, rxn46833; MetaCyc RXN-13188
H2O + 4-hydroxyphenylheptadecanoyl-PKS15 <=> H+ + ACP + 17-(4-hydroxyphenyl)heptadecanoate
  unnamed reaction, rxn46834; MetaCyc RXN-17212; not balanced as written (MI:C:-3/H:-4/N:-1/O:-1/R:-1|CI:-2)
CoA => Acetyl-CoA + Carnitine
  unnamed reaction, rxn46835; MetaCyc CARNITINE-O-ACETYLTRANSFERASE-RXN; not balanced as written (MI:C:-9/H:-17/N:-1/O:-4)
O2 + 8-Methylthiooctanaldoxime + Reduced flavin <=> H2O + H+ + Flavin + 8-methylthiooctanonitrile oxide
  unnamed reaction, rxn46836; MetaCyc RXN-11418
Acetyl-CoA + 5 H+ + 6 Malonyl-CoA + ACP <=> 7 CoA + 6 CO2 + CPD-18195
  unnamed reaction, rxn46838; MetaCyc RXN-16855; not balanced as written (CI:1)
S-Adenosyl-L-methionine + CPD-18682 <=> S-Adenosyl-homocysteine + H+ + CPD-18683
  unnamed reaction, rxn46840; MetaCyc RXN-17280
O2 + Reduced flavin + ent-Isokaurene <=> H2O + H+ + Flavin + 2alpha-hydroxy-ent-isokaurene
  unnamed reaction, rxn46841; MetaCyc RXN-12879
H2O + ground state (2E,5E)-6-(3,4-dihydroxyphenyl)-2-hydroxy-4-oxohexa-2,5-dienoate => Pyruvate + H+ + Caffeate
  unnamed reaction, rxn46843; dG'0 -16.0 +/- 0.7 kcal/mol (eQuilibrator); MetaCyc RXN-19086
UDP-GalNAc + Type-1-H-Antigen <=> UDP + H+ + Type-1-A-antigen
  unnamed reaction, rxn46844; MetaCyc RXN-18242
CoA + Myosin light chain <=> Adenosine 3-5-bisphosphate + H+
  unnamed reaction, rxn46845; MetaCyc RXN-16759; not balanced as written (MI:C:-12/H:-21/N:-3/O:-8/P:-1/R:-1/S:-1|CI:3)
S-Adenosyl-L-methionine + (R)-Norlaudanosoline <=> S-Adenosyl-homocysteine + H+ + (R)-N-methylnorlaudanosoline
  unnamed reaction, rxn46846; MetaCyc RXN-19910
Myristoyl-CoA + 1-tetradecanoyl-sn-glycerol 3-phosphate <=> CoA + dimyristoyl phosphatidate
  unnamed reaction, rxn46847; dG'0 -0.3 +/- 0.6 kcal/mol (eQuilibrator); MetaCyc RXN-17021
O2 + Linoleoyl-CoA + Reduced flavin <=> H2O + H+ + Flavin + 18-hydroxylinoleoyl-CoA
  unnamed reaction, rxn46849; MetaCyc RXN-16116
O2 + L-Tryptophan + Reduced flavin <=> H2O + 2 H+ + Flavin + N-Hydroxy-L-tryptophan
  tryptophan N-hydroxylase, rxn46851; MetaCyc RXN-12061
CMP-N-acetylneuraminate + SSEA3 <=> CMP + H+ + SSEA4
  unnamed reaction, rxn46852; MetaCyc RXN-18299
CoM + Methylated-MtmC-Proteins <=> H+ + MtmC-Proteins
  unnamed reaction, rxn46853; MetaCyc RXN-8099; not balanced as written (MI:-:1/C:-3/H:-7/O:-3/S:-2|CI:1)
D-Galactosyl-12-diacyl-glycerols + UDP-D-galactopyranose <=> UDP + H+ + Galactosyl-galactosyl-diacyl-glycerols
  unnamed reaction, rxn46854; MetaCyc RXN-1225
UDP-GalNAc + Type-2-H-Antigen <=> UDP + H+ + Type-2-A-antigen
  unnamed reaction, rxn46855; MetaCyc RXN-18243
O2 + 2 H+ + 2 FERROCYTOCHROME-B5 + Phytoceramides <=> 2 H2O + 2 FERRICYTOCHROME-B5 + 4-Hydroxysphing-8E-enine-ceramides
  ceramide II desaturase, rxn46858; MetaCyc RXN-7798; not balanced as written (MI:H:1/R:-1)
H2O + Orsellinyl-ArmB <=> H+ + Orsellinate + ACP
  unnamed reaction, rxn46859; MetaCyc RXN-18835; not balanced as written (MI:C:-3/H:-4/N:-1/O:-1/R:-1|CI:-2)
H+ + Palmitate + hn <=> CO2 + Pentadecane
  unnamed reaction, rxn46862; MetaCyc RXN-19211
H2O + S-formylbacillithiol => Formate + BSH
  unnamed reaction, rxn46864; MetaCyc RXN-18815
ATP + (2S)-2,4-dihydroxy-3-oxobutanoate <=> ADP + H+ + (2S)-2-hydroxy-3-oxo-4-(phosphonatooxy)butanoate
  unnamed reaction, rxn46865; dG'0 -3.1 +/- 1.5 kcal/mol (dGPredictor); MetaCyc RXN-18595; Rhea 52552, 52553, 52554, 52555
NADP + pseudomonate C <=> NADPH + H+ + deoxymupirocin F
  unnamed reaction, rxn46866; dG'0 2.2 +/- 0.4 kcal/mol (eQuilibrator); MetaCyc RXN-19871
ADP + BCCP-monomers <=> Phosphate + H+ + DNA-Ligase-L-lysine-adenylate
  unnamed reaction, rxn46867; MetaCyc RXN-17924
O2 + 1,4-Naphthoquinone + Donor-H2 <=> H2O + Juglone + Acceptor
  unnamed reaction, rxn46868; MetaCyc RXN-9099; not balanced as written (CPDFORMERROR)
ATP + (R)-Lipoic acid + Gcv-H <=> PPi + AMP + H+ + PROTEIN-LIPOYLLYSINE
  lipoate--GcvH protein ligase, rxn46869; MetaCyc RXN0-1141
H2O + linalyl 6-O-alpha-L-arabinopyranosyl- beta-D-glucopyranoside => Vicianose + Linalools
  linalyl vicianosidase, rxn46870; MetaCyc RXN-13701
3 ATP + 2 S-Adenosyl-L-methionine + Glycine + L-Proline + L-Valine + 4-MHA-THR-VAL-AcmD-Proteins <=> 3 ADP + 3 Phosphate + 2 S-Adenosyl-homocysteine + 5 H+ + ACP + 3-hydroxy-4-methyl-anthranilate pentapeptide lactone
  unnamed reaction, rxn46871; MetaCyc RXN-17073; not balanced as written (MI:C:-3/H:-4/N:-1/O:-1/R:-1|CI:-2)
O2 + H+ + Palmitoyl-ACP + 2 Reduced-ferredoxins <=> 2 H2O + Delta4-hexadecenoyl-ACPs + 2 Oxidized-ferredoxins
  unnamed reaction, rxn46872; MetaCyc RXN-8390; not balanced as written (CI:1)
S-Adenosyl-L-methionine + 12-ethyl-8-propyl-3-vinylbacteriochlorophyllide d <=> S-Adenosyl-homocysteine + H+ + 12-ethyl-8-isobutyl-3-vinylbacteriochlorophyllide d
  unnamed reaction, rxn46874; MetaCyc RXN-17432
H2O + 1-Alkenylglycerophosphocholine <=> Glycerophosphocholine + Fatty-Aldehydes
  unnamed reaction, rxn46875; MetaCyc 3.3.2.2-RXN; not balanced as written (MI:C:-1/H:-2)
MupH-Product <=> H2O + MupJ-Product
  unnamed reaction, rxn46876; MetaCyc RXN-19851
1-(2-aminophenyl)decane-1,3-dione => H2O + 2-heptyl-4(1H)-quinolone
  unnamed reaction, rxn46877; MetaCyc RXN-17705; Rhea 50408, 50409, 50410, 50411
UDP-glucose + Z-12-hydroxyjasmonate <=> UDP + H+ + cis-12-hydroxyjasmonate 12-O-beta-D-glucoside
  unnamed reaction, rxn46878; dG'0 -3.0 +/- 0.6 kcal/mol (eQuilibrator); MetaCyc RXN-18482
H2O + Long-linear-glucans <=> Linear-Malto-Oligosaccharides
  unnamed reaction, rxn46879; MetaCyc RXN-1825; not balanced as written (CPDFORMERROR)
H+ + L-Galactonate <=> H2O + L-galactono-1,5-lactone
  unnamed reaction, rxn46880; dG'0 4.3 +/- 0.6 kcal/mol (eQuilibrator); MetaCyc RXN-17749
S-Adenosyl-L-methionine + 20-Methyl-21,22-didehydro-20,21-dihydrobotryococcene <=> S-Adenosyl-homocysteine + H+ + dimethylbotryococcene
  unnamed reaction, rxn46881; MetaCyc RXN-14259
NAD + 7(8),7'(8')-tetrahydroisojusticidin B <=> NADH + H+ + 7(8)-dihydroisojusticidin B
  unnamed reaction, rxn46882; MetaCyc RXN-19423
Acetyl-CoA + L-methionyl-L-threonyl-Protein <=> CoA + H+
  unnamed reaction, rxn46885; MetaCyc RXN-17871; not balanced as written (MI:C:-11/H:-19/N:-2/O:-4/R:-1/S:-1)
O2 + Taurochenodeoxycholate + Reduced flavin <=> H2O + H+ + Taurohyocholate + Flavin
  unnamed reaction, rxn46887; MetaCyc RXN-7976
GDP-beta-L-fucose + Type-1-A-antigen <=> GDP + H+ + Type-ALeb-antigen
  unnamed reaction, rxn46888; MetaCyc RXN-18247
3 NADPH + 3 O2 + 2 H+ + decarboxy-demycosaminyl-nystatin => 4 H2O + 3 NADP + demycosaminyl-nystatin
  unnamed reaction, rxn46889; MetaCyc RXN-16252
Palmitoyl-CoA + 1-Palmitoylglycerophosphocholine <=> CoA + 1,2-dihexadecanoyl-sn-glycero-3-phosphocholine
  unnamed reaction, rxn46894; dG'0 0.3 +/- 0.6 kcal/mol (eQuilibrator); MetaCyc RXN-15066; Rhea 35983, 35984, 35985, 35986
H+ + Malonyl-CoA + (7Z,10Z,13Z,16Z,19Z)-Docosapentaenoyl-CoA <=> CoA + CO2 + (9Z,12Z,15Z,18Z,21Z)-3-oxotetracosa-9,12,15,18,21-pentaenoyl-CoA
  unnamed reaction, rxn46895; MetaCyc RXN-16082; Rhea 36491, 36492, 36493, 36494
H2O + 6-methylthiohexylhydroximoyl-cysteinylglycine <=> Glycine + S-6-methylthiohexylhydroximoyl-L-cysteine
  unnamed reaction, rxn46896; dG'0 -2.4 +/- 0.6 kcal/mol (eQuilibrator); MetaCyc RXN-19593
ACP + (octadecanoyl)adenylate <=> AMP + H+
  unnamed reaction, rxn46898; MetaCyc RXN-18543; not balanced as written (MI:C:-29/H:-56/N:-2/O:-8/P:-1/R:-1/S:-1|CI:2)
H2O + ATP + a trans-keto-C61-meroacyl-[acp] <=> PPi + ACP + CPD1G-408
  trans-keto-C61-meroacyl-[acp] synthetase, rxn46900; MetaCyc RXN1G-4143; not balanced as written (MI:C:-3/H:-4/N:-1/O:-1/R:-1|CI:-2)
NADPH + O2 + H+ + Glucoberteroin => H2O + NADP + Glucoalyssin
  unnamed reaction, rxn46901; MetaCyc RXNQT-4335
S-Adenosyl-L-methionine + 3',4',5,6-Tetrahydroxy-3,7-dimethoxyflavone <=> S-Adenosyl-homocysteine + H+ + Oxyayanin B
  3,7-dimethylquercetagetin 4'-methyltransferase, rxn46902; MetaCyc RXN-13842
H2O + Luteolin 7-O-beta-D-diglucuronide <=> Luteolin 7-O-glucuronide + beta-D-Glucuronic acid
  unnamed reaction, rxn46905; MetaCyc RXN-15290
O2 + 2 2,6-Dimethoxyphenol => 2 H2O + 3,3',5,5'-tetramethoxy-1,1'-bi(cyclohexa-2,5-dien-1-ylidene)-4,4'-dione
  unnamed reaction, rxn46907; MetaCyc RXN-17944
H+ + lipid A-core + L-1-PHOSPHATIDYL-ETHANOLAMINE <=> 1,2-Diacyl-sn-glycerol + galactosyl-(glucosyl)3-(heptosyl)4-Kdo2-lipid A-bisphosphate-phosphoethanolamine
  unnamed reaction, rxn46908; MetaCyc RXN-14363; not balanced as written (MI:C:-8/H:-13/N:-1/O:-5)
NifB-with-L-cluster + NifEN <=> H+ + NifEN-L-clutser + NifB
  unnamed reaction, rxn46909; MetaCyc RXN-17026
H+ + Diphosphoryl hexaacyl lipid A + L-1-PHOSPHATIDYL-ETHANOLAMINE <=> 1,2-Diacyl-sn-glycerol + Lipid-A-4prime-2-aminoethyl-PP
  unnamed reaction, rxn46910; MetaCyc RXN-16282
Myrcene + Acceptor + hemigossypolone <=> HH2 + Donor-H2
  unnamed reaction, rxn46912; MetaCyc RXN-9177; not balanced as written (CPDFORMERROR)
GTP + Bekanamycin <=> GDP + H+ + kanamycin B 2''-phosphate
  unnamed reaction, rxn46913; dG'0 4.4 +/- 0.6 kcal/mol (eQuilibrator); MetaCyc RXN-16731
Alpha-Amyloses <=> Amylopectin
  unnamed reaction, rxn46914; MetaCyc RXN-14372; not balanced as written (MI:C:14/H:24/O:16/R:-2)
Palmitoyl-CoA + ETF-Oxidized <=> (2E)-Hexadecenoyl-CoA + ETF-Reduced
  unnamed reaction, rxn46915; MetaCyc RXN-16540
7,2,2'-trihydroxy-4',5'-methylenedioxyisoflav-3-ene => H2O + 7,2'-dihydroxy-4',5'-methylenedioxyisoflav-3-ene
  unnamed reaction, rxn46916; dG'0 3.5 +/- 0.7 kcal/mol (eQuilibrator); MetaCyc RXN-18745
O2 + 2-Oxoglutarate + H+ + Cl- + ambiguine J => H2O + CO2 + Succinate + ambiguine D
  unnamed reaction, rxn46917; MetaCyc RXN-19290
NADPH + O2 + H+ + (S)-Autumnaline => 2 H2O + NADP + (S)-isoandrocymbine
  unnamed reaction, rxn46918; MetaCyc RXN-9206
NADP + 3R-hydroxy-lesqueroloyl-CoA <=> NADPH + H+ + 3-oxo-lesqueroloyl-CoA
  3-oxo-lesqueroloyl-CoA reductase, rxn46919; dG'0 6.3 +/- 0.3 kcal/mol (eQuilibrator); MetaCyc RXN-14493
UDP-glucose + glucosyl 3-quercetin <=> UDP + H+ + QUOSP
  quercetin 3-glucoside 2"-glucosyltransferase, rxn46920; dG'0 -1.4 +/- 0.6 kcal/mol (eQuilibrator); MetaCyc RXN-14000; Rhea 61168, 61169, 61170, 61171
O2 + 7-Chloro-L-tryptophan + Donor-H2 <=> 2 H2O + CO2 + Acceptor + 2-chloro-6-(1H-pyrrol-3-yl)aniline
  unnamed reaction, rxn46922; MetaCyc RXN-11795; not balanced as written (CPDFORMERROR)
O2 + 6-Deoxoteasterone + Reduced flavin <=> H2O + H+ + Flavin + 6-hydroxyteasterone
  unnamed reaction, rxn46923; MetaCyc RXN-11536
NADP + (4S,5R,6R)-5,6-epoxy-4-hydroxy-2-hydroxymethylcyclohex-2-en-1-one <=> NADPH + H+ + 5,6-epoxygentisylquinone
  unnamed reaction, rxn46924; dG'0 2.2 +/- 0.4 kcal/mol (eQuilibrator); MetaCyc RXN-15482; Rhea 62216, 62217, 62218, 62219
Lubimin + Acceptor <=> 2-dehydrolubimin + Donor-H2
  unnamed reaction, rxn46926; MetaCyc RXN-4844; not balanced as written (CPDFORMERROR)
O2 + Reduced flavin + Cucurbitadienol <=> H2O + H+ + Flavin + 11-hydroxycucurbitadienol
  unnamed reaction, rxn46930; MetaCyc RXN-18953
H+ + ACYL-COA + 3-sulfinopropanoate <=> Carboxylates + 3-sulfinopropanoyl-CoA
  unnamed reaction, rxn46931; MetaCyc RXN-15375
GlcNAc-MurNAc-tetrapeptide <=> H2O + N-Acetyl-D-glucosamine(anhydrous)N-Acetylmuramyl-tetrapeptide
  unnamed reaction, rxn46932; MetaCyc RXN-19018
2 H2O + Acetone cyanhydrin => NH3 + 2-hydroxy-2-methylpropanoate
  unnamed reaction, rxn46934; MetaCyc RXN-17607
O2 + 2 H+ + 2 Reduced-ferredoxins + 1-stearoyl-2-acyl-glycerolipids <=> 2 H2O + 2 Oxidized-ferredoxins + 1-oleoyl-2-acyl-glycerolipids
  unnamed reaction, rxn46936; MetaCyc RXN-16387
H2O + D-Mannose1-phosphate <=> Phosphate + MANNOSE
  unnamed reaction, rxn46937; dG'0 -1.9 +/- 0.7 kcal/mol (eQuilibrator); MetaCyc RXN-17725
O2 + Reduced flavin + ent-3beta-hydroxycassa-12,15-dien-2-one <=> H2O + H+ + Flavin + (2alpha,3alpha,14alpha)-2,3-dihydroxy-14-methyl-13-vinylpodocarp-12-en-11-one
  unnamed reaction, rxn46939; MetaCyc RXN-15463
H2O + Flavonol-3-O-B-D-Glucosides <=> D-Glucose + Flavanols
  unnamed reaction, rxn46940; MetaCyc RXN66-586; not balanced as written (CPDFORMERROR)
1,4-galactarolactone => H+ + 5-Dehydro-4-deoxy-D-glucarate
  galactarolactone cycloisomerase, rxn46941; dG'0 -14.9 +/- 0.5 kcal/mol (eQuilibrator); MetaCyc RXN-15902
O2 + 2-Oxoglutarate + Resivit => H2O + CO2 + Succinate + H+ + (4S)-2,3-dehydro-leucocyanidin
  Leucoanthocyanidin dioxygenase, rxn46943; MetaCyc RXN-602
NADP + 2-Alkyl-3-hydroxy-fatty-acids <=> NADPH + H+ + CPD-19853
  unnamed reaction, rxn46944; MetaCyc RXN-18556; Rhea 54796, 54797, 54798, 54799
NADH + O2 + H+ + 2,3-dinitrotoluene => NAD + Nitrite + 4-methyl-3-nitrocatechol
  unnamed reaction, rxn46945; MetaCyc RXN-16796; Rhea 57800, 57801, 57802, 57803
O2 + 2 H+ + 1-(9Z,12Z,15Z-octadecatrienoyl)-2-(7Z-hexadecenoyl)-3-O-beta-D-galactosyl-sn-glycerol + 2 Reduced-ferredoxins <=> 2 H2O + 1-(9Z,12Z,15Z-octadecatrienoyl)-2-(7Z,10Z-hexadecadienoyl)-3-O-beta-D-galactosyl-sn-glycerol + 2 Oxidized-ferredoxins
  unnamed reaction, rxn46947; MetaCyc RXN-8308
4-Coumaroyl-CoA + (R)-3-(4-Hydroxyphenyl)lactate <=> 4-Coumarate + (R)-3-(4-hydroxyphenyl)lactoyl-CoA
  unnamed reaction, rxn46948; dG'0 0.0 +/- 0.0 kcal/mol (eQuilibrator); MetaCyc RXN-19897; Rhea 59248, 59249, 59250, 59251
S-Adenosyl-L-methionine + 12-ethyl-8-propylbacteriochlorophyllide d <=> S-Adenosyl-homocysteine + H+ + 12-ethyl-8-propylbacteriochlorophyllide c
  unnamed reaction, rxn46949; MetaCyc RXN-17444
1,3-beta-D-Galactosyl-(alpha-1,4-L-fucosyl)-N-acetyl-D-glucosaminyl- R + GDP-beta-L-fucose <=> GDP + H+ + Antigen-Leb
  unnamed reaction, rxn46953; MetaCyc RXN-18264
2 H+ + 2 e- + Protein-L-methionine-R-S-oxides <=> H2O + Protein-L-methionine
  unnamed reaction, rxn46954; MetaCyc RXN-17662; not balanced as written (MI:R:-2|CI:-2)
NADP + 2 H+ + 3R-5Z-3-hydroxy-tetradec-5-enoyl-ACPs <=> NADPH + 5Z-3-oxo-tetradec-5-enoyl-ACPs
  unnamed reaction, rxn46955; MetaCyc RXN-16616; not balanced as written (CI:-3)
L-Selenocysteine + Red-Glutaredoxins <=> Sulfite + L-Cysteine + Ox-Glutaredoxins
  unnamed reaction, rxn46956; MetaCyc RXN-18586
L-Ascorbate + H+ => 2 Ascorbate radical
  L-ascorbate peroxidase, rxn46957; MetaCyc RXN-3523; not balanced as written (MI:C:-6/H:-2/O:-6|CI:4)
NADPH + O2 + Methamphetamine => H2O + NADP + N-methyl-N-[(2S)-1-phenylpropan-2-yl]hydroxylamine
  unnamed reaction, rxn46958; MetaCyc RXN-19393
H2O + S-Adenosyl-L-methionine + Mg-Protoporphyrin IX 13-monomethyl ester <=> L-Methionine + H+ + 5'-Deoxyadenosine + 13(1)-Hydroxy-Mg-protoporphyrin IX 13-monomethyl ester
  unnamed reaction, rxn46959; MetaCyc RXN-8797
UDP-D-galactopyranose + Ganglioside-GD2 <=> UDP + H+ + GD1b
  unnamed reaction, rxn46960; MetaCyc RXN-18278; Rhea 47568, 47569, 47570, 47571
S-Adenosyl-L-methionine + 3,7,4'-Tri-O-methylquercetin <=> S-Adenosyl-homocysteine + H+ + 3,7,3',4'-tetra-O-methylquercetin
  3,7,4,-methylquercetin 3'-O-methyltransferase, rxn46961; MetaCyc RXN-13838; Rhea 61032, 61033, 61034, 61035
S-Adenosyl-L-methionine + (-)-Catechin <=> S-Adenosyl-homocysteine + H+ + (-)-3'-methylcatechin
  unnamed reaction, rxn46962; MetaCyc RXN-19656
H2O + alpha-D-glucopyranosyl-(1&harr,2)-beta-D-fructofuranoside 6-phosphate <=> beta-D-Glucose 6-phosphate + beta-D-Fructose
  6-phospho-beta-fructofuranosidase, rxn46963; MetaCyc 3.2.1.26-RXN
O2 + 4-Hydroxybutyryl-CoA => H2O2 + OH-crotonyl-CoA
  unnamed reaction, rxn46964; MetaCyc RXN-18383
O2 + Cadaverine + Donor-H2 <=> H2O + H+ + Acceptor + 1-amino-5-hydroxyaminopentane
  unnamed reaction, rxn46965; MetaCyc RXN-10995; not balanced as written (CPDFORMERROR)
2 H2O + 3GlcGlc-Protopanaxadiol-ginsenosides <=> 2 D-Glucose + Protopanaxadiol-type-3OH-ginsenosides
  unnamed reaction, rxn46967; MetaCyc RXN-14602
H2O + Acceptor + 8-choloroquinoline <=> Donor-H2 + 8-chloroquinolin-2(1H)-one
  unnamed reaction, rxn46968; MetaCyc RXN-14159; not balanced as written (CPDFORMERROR)
O2 + 2 (+)-piperitol => 2 (+)-sesamolinol
  unnamed reaction, rxn46970; MetaCyc RXN-8703
S-Adenosyl-L-methionine + tRNAPhe-Containing-4-demethylwyosine-37 <=> S-Adenosyl-homocysteine + H+ + tRNAPhe-Containing-isowyosine-37
  unnamed reaction, rxn46971; MetaCyc RXN-14526
H2O + H+ + quercetin 4'-O-glucoside <=> D-Glucose + Quercetin
  unnamed reaction, rxn46972; MetaCyc RXN-13785
GTP + H+ + D-erythro-D-gluco-octose alpha-1-phosphate <=> PPi + GDP-D-alpha-D-octose
  unnamed reaction, rxn46973; dG'0 -0.5 +/- 0.6 kcal/mol (eQuilibrator); MetaCyc RXN-15795
CDP-ribitol + bGalNAc-13-bGlucNAc-14-Man6P-R <=> CMP + H+
  unnamed reaction, rxn46974; MetaCyc RXN-19400; not balanced as written (MI:C:-30/H:-50/N:-3/O:-27/P:-2/R:-3|CI:2)
S-Adenosyl-L-methionine + N-desmethyl-gliotoxin <=> S-Adenosyl-homocysteine + H+ + gliotoxin
  unnamed reaction, rxn46976; MetaCyc RXN-15686
Geissoschizine + Acceptor <=> Polyneuridine aldehyde + Donor-H2
  unnamed reaction, rxn46978; MetaCyc RXN-8224; not balanced as written (CPDFORMERROR)
O2 + 2 H+ + 2 FERROCYTOCHROME-B5 + CPD-17400 <=> 2 H2O + 2 FERRICYTOCHROME-B5 + CPD-17399
  unnamed reaction, rxn46979; MetaCyc RXN-14491
O2 + 2 H+ + 1,4-BNC-CoA + 2 Reduced-ferredoxins <=> H2O + 9alpha-hydroxy-1,4-BNC-CoA + 2 Oxidized-ferredoxins
  unnamed reaction, rxn46980; MetaCyc RXN-12739
H2O + 5-methoxybenzimidazolylcobamide <=> Phosphate + 5-methoxybenzimidazolyl cobamide
  unnamed reaction, rxn46981; MetaCyc RXN-19323; not balanced as written (MI:-:1|CI:-1)
H+ + CPD-18240 <=> H2O + ACP + 2,5,6,8-tetrahydroxy-2-methyl-2H,3H,4H-naphtho[2,3-b]pyran-4-one
  unnamed reaction, rxn46983; MetaCyc RXN-16921; not balanced as written (CI:-1)
O2 + Behenoyl-CoA + Reduced flavin <=> H2O + H+ + Flavin + 22-hydroxy-docosanoyl-CoA
  behenate omega-hydroxylase, rxn46984; MetaCyc RXN-12155
S-Adenosyl-L-methionine + 3prime-Hydroxy-Flavonoids <=> S-Adenosyl-homocysteine + 3-O-methylflavonoids
  unnamed reaction, rxn46987; MetaCyc RXN-13955; not balanced as written (CPDFORMERROR)
Acetyl-CoA + L-methionyl-L-glutaminyl-Protein <=> CoA + H+
  unnamed reaction, rxn46988; MetaCyc RXN-17851; not balanced as written (MI:C:-12/H:-20/N:-3/O:-4/R:-1/S:-1)
(R)-4-deoxygadusol <=> (S)-4-deoxygadusol
  unnamed reaction, rxn46989; dG'0 0.0 +/- 0.0 kcal/mol (eQuilibrator); MetaCyc RXN-17370
Glucose-1-phosphate + [Pyruvate kinase] phosphate <=> D-glucose-1,6-biphosphate + Myosin light chain
  unnamed reaction, rxn46990; MetaCyc RXN-16997; not balanced as written (MI:C:-3/H:-6/N:-1/O:-1/R:-1|CI:-3)
ATP + 1-Aminopropan-2-ol <=> ADP + H+ + (R)-1-Aminopropan-2-yl phosphate
  unnamed reaction, rxn46991; dG'0 -0.9 +/- 0.4 kcal/mol (eQuilibrator); MetaCyc RXN-8627
7-dihydroxy-bacteriochlorophyllide-c <=> H2O + Chlorophyllide-e
  unnamed reaction, rxn46992; MetaCyc RXN-17455
O2 + 2 H+ + 1-(9Z,12Z-octadecadienoyl)-2-(7Z,10Z,13Z-hexadecatrienoyl)-3-O-beta-D-galactosyl-sn-glycerol + 2 Reduced-ferredoxins <=> 2 H2O + 1-(9Z,12Z,15Z-octadecatrienoyl)-2-(7Z,10Z,13Z-hexadecatrienoyl)-3-O-beta-D-galactosyl-sn-glycerol + 2 Oxidized-ferredoxins
  unnamed reaction, rxn46993; MetaCyc RXN-8301
H2O + Quinoline + Acceptor <=> 2-Quinolone + Donor-H2
  unnamed reaction, rxn46995; MetaCyc 1.3.99.17-RXN; not balanced as written (CPDFORMERROR)
Acetyl-CoA + UDP-2-amino-4-acetamido-2,4,6-trideoxy-beta-L-idopyranose <=> CoA + H+ + UDP-2,4-diacetamido-2,4,6-trideoxy-beta-L-idopyranose
  unnamed reaction, rxn46997; dG'0 -6.0 +/- 0.5 kcal/mol (eQuilibrator); MetaCyc RXN-17081
O2 + ddca + Reduced flavin <=> H2O + H+ + Flavin + omega-1 laurate
  unnamed reaction, rxn46999; MetaCyc RXN-11340
O2 + 2 H+ + Progesterone + 2 Reduced-adrenal-ferredoxins <=> H2O + DOC + 2 Oxidized-adrenal-ferredoxins
  unnamed reaction, rxn47000; MetaCyc RXN66-358
H2O + 1,2-Diacyl-sn-glycerol <=> Fatty-Acids + 1-Acyl-sn-glycerols
  unnamed reaction, rxn47001; MetaCyc 3.1.1.--RXN
2 ATP + 2 Vitamin B12r + Reduced-Flavoproteins <=> H+ + 2 Calomide + 2 Triphosphate + Oxidized-Flavoproteins
  unnamed reaction, rxn47003; MetaCyc RXN-19335
GDP-4-oxo,6-deoxy-D-lyxo-heptose <=> GDP-6-deoxy-4-keto-L-ribo-heptose
  unnamed reaction, rxn47005; dG'0 0.0 +/- 0.0 kcal/mol (eQuilibrator); MetaCyc RXN-16166
TRHL + Long-Chain-Acyl-CoAs <=> CoA + CPD-18702
  unnamed reaction, rxn47006; MetaCyc RXN-17315; not balanced as written (MI:C:2/H:4)
NADH + H+ + 3-oxo-(7Z)-hexadecenoyl-CoA <=> NAD + (S)-3-hydroxy-(7Z)-hexadecenoyl-CoA
  unnamed reaction, rxn47011; dG'0 -6.4 +/- 0.3 kcal/mol (eQuilibrator); MetaCyc RXN-17781; Rhea 47440, 47441, 47442, 47443
UDP-D-galactopyranose + Neolactoheptaosylceramides <=> UDP + H+ + Neolactooctaosylceramides
  unnamed reaction, rxn47012; MetaCyc RXN-18308
DMAPP + 3,6-dihydroxy-2,5-diindol-3'-yl-1,4-benzoquinone => PPi + asterriquinone C1
  didemethylasterriquinone D prenyltransferase, rxn47014; MetaCyc RXN-15609
H+ + 3-carboxy-10-(methylsulfanyl)-2-oxodecanoate => CO2 + 10-Methylthio-2-decanoic acid
  unnamed reaction, rxn47015; MetaCyc RXN-18201
2,2'-bis-(3-methylbut-2-enyl)-3,4,3',4'-tetradehydro-1,2,1',2'-tetrahydro-psi,psi-carotene-1,1-diol => 2-(4-hydroxy-3-methylbut-2-enyl)-2'-(3-methylbut-2-enyl)-3',4'-didehydro-1',2'-dihydro-beta,psi-caroten-1'-ol
  unnamed reaction, rxn47016; MetaCyc RXN-19170
O2 + Vitamin K1 + Reduced flavin <=> H2O + H+ + Flavin + omega-Hydroxyphylloquinone
  unnamed reaction, rxn47018; MetaCyc RXN-15395
2 NADP + (-)-afzelechin <=> 2 NADPH + 2 H+ + Pelargonidin
  unnamed reaction, rxn47019; MetaCyc RXN-17720
O2 + (S)-beta-Macrocarpene + Reduced flavin <=> H2O + H+ + Flavin + [4-(5,5-dimethylcyclohex-1-en-1-yl)-cyclohex-1-en-1-yl] methanol
  unnamed reaction, rxn47020; MetaCyc RXN-12656
NADPH + 4 H+ + 3 Malonyl-CoA + PltL-Cl2-pyrrole-2-carboxylate <=> NADP + 3 CoA + 3 CO2 + PltL-Pre-Pyoluteorin
  unnamed reaction, rxn47021; MetaCyc RXN-19083
NADH <=> 1,2-dihydro-beta-NAD
  unnamed reaction, rxn47022; dG'0 -1.8 +/- 0.5 kcal/mol (eQuilibrator); MetaCyc RXN-16768
H2O + dodecyl sulfate => Sulfate + H+ + 1-Dodecanol
  unnamed reaction, rxn47023; MetaCyc RXN-15761
NADPH + O2 + H+ + Kaurenic acid => H2O + NADP + (14alpha)-13-hydroxykaur-16-en-18-oic-acid
  unnamed reaction, rxn47024; MetaCyc RXN-13510
H+ + RH + Icosenoyl-CoA <=> CoA + CPD-17404
  unnamed reaction, rxn47025; MetaCyc RXN-16158; not balanced as written (CI:-1)
NADP + Chenodiol <=> NADPH + H+ + 7alpha-hydroxy-3-oxo-5beta-cholanate
  unnamed reaction, rxn47026; dG'0 2.2 +/- 0.4 kcal/mol (eQuilibrator); MetaCyc RXN-17413; Rhea 47504, 47505, 47506, 47507
O2 + 2 H+ + 2 FERROCYTOCHROME-B5 + Linoleoyl-groups <=> 2 H2O + 2 FERRICYTOCHROME-B5 + Gamma-linolenoyl-groups
  unnamed reaction, rxn47027; MetaCyc RXN-11680
H2O + 1D-myo-inositol (2,4,5) trisphosphate <=> Phosphate + 1D-myo-inositol (2,5) bisphosphate
  unnamed reaction, rxn47028; dG'0 -2.1 +/- 0.4 kcal/mol (eQuilibrator); MetaCyc RXN-17490; Rhea 68320, 68321, 68322, 68323
S-Adenosyl-L-methionine + Protein-L-Arginines <=> S-Adenosyl-homocysteine + H+ + Cytochrome-c-N-O-methyl-arginines
  unnamed reaction, rxn47029; MetaCyc RXN-16889
e- + Oxidized-Azurins <=> Reduced-Azurins
  unnamed reaction, rxn47030; MetaCyc RXN-15835; not balanced as written (MI:R:-1)
H2O + 3-(glutathion-S-yl)-hexan-1-ol <=> L-Glutamate + 3-sulfanylhexan-1-ol-[CysGly] conjugate
  unnamed reaction, rxn47031; dG'0 -3.5 +/- 0.7 kcal/mol (eQuilibrator); MetaCyc RXN-19627
S-Adenosyl-L-methionine + Cirsiliol <=> S-Adenosyl-homocysteine + H+ + Cirsilineol
  unnamed reaction, rxn47033; MetaCyc RXN-14659
H2O + DMAPP + 2-(3-methylbut-2-enyl)-3,4-didehydro-1,2-dihydro-psi,psi-caroten-1-ol => PPi + dihydrobisanhydrobacterioruberin
  unnamed reaction, rxn47034; MetaCyc RXN-19166; Rhea 58192, 58193, 58194, 58195
H+ + NN-dihydroxy-n-homo-methionine <=> H2O + CO2 + CPD-19472
  unnamed reaction, rxn47035; MetaCyc RXN-18174
2 a peptidoglycan dimer (tetrapeptide) <=> D-Alanine + a peptidoglycan tetramer with L,D cross-links (L-lys-D-Asn-L-Lys)
  unnamed reaction, rxn47036; MetaCyc RXN-11349; not balanced as written (MI:C:-49/H:-81/N:2/O:-4/P:-2/R:3|CI:2)
2 S-Adenosyl-L-methionine + 5,6-dihydroxy-2-(4-hydroxyphenyl)-7-methoxy-4H-1-benzopyran-4-one <=> 2 S-Adenosyl-homocysteine + 2 H+ + 4H-1-Bbenzopyran-4-one, 5-hydroxy-6,7-dimethoxy-2-(4-methoxyphenyl)-
  unnamed reaction, rxn47040; MetaCyc RXN-14749
H2O + Geranyldiphosphate => Phosphate + H+ + (E)-geranyl phosphate
  unnamed reaction, rxn47042; dG'0 -6.7 +/- 1.5 kcal/mol (dGPredictor); MetaCyc RXN-17104; Rhea 47944, 47945, 47946, 47947
O2 + Reduced flavin + 1-deoxy-capsidiol <=> H2O + H+ + Capsidiol + Flavin
  unnamed reaction, rxn47043; MetaCyc RXN-4804
Donor-H2 + 1-(methylsulfanyl)xylulose 5-phosphate <=> MTTL + 1-deoxy-D-xylulose5-phosphate + Acceptor
  unnamed reaction, rxn47044; MetaCyc RXN-14007; not balanced as written (CPDFORMERROR)
NADPH + H+ + (4E,9R,11R)-9,11-dihydroxy-27-(4-hydroxyphenyl)-4-methylheptacos-4-en-3-one => NADP + (4S,9R,11R)-9,11-dihydroxy-27-(4-hydroxyphenyl)-4-methylheptacosan-3-one
  unnamed reaction, rxn47045; dG'0 -14.7 +/- 0.5 kcal/mol (eQuilibrator); MetaCyc RXN-17235
O2 + GSH + 9-Methylthiononanaldoxime + Reduced flavin <=> 2 H2O + H+ + Flavin + 9-methylthiononylhydroximoyl-glutathione
  unnamed reaction, rxn47047; MetaCyc RXN-18162
N-Demethylnarwedine + Donor-H2 <=> Norgalanthamine + Acceptor
  unnamed reaction, rxn47048; MetaCyc RXN-18124; not balanced as written (CPDFORMERROR)
O2 + 2 H+ + 4alpha-hydroxymethyl-5alpha-cholesta-7,24-dien-3beta-ol + 2 FERROCYTOCHROME-B5 <=> 2 H2O + 4alpha-formyl-5alpha-cholesta-7,24-dien-3beta-ol + 2 FERRICYTOCHROME-B5
  unnamed reaction, rxn47049; MetaCyc RXN-11957, RXN-21834
ent-2alpha-Hydroxyisokaurene => oryzalide A
  unnamed reaction, rxn47050; MetaCyc RXN-15428; not balanced as written (MI:C:-1/H:-4/O:3)
H2O + L-methionyl-L-threonyl-Protein <=> L-Methionine + Protein-N-terminal-L-threonine
  unnamed reaction, rxn47052; MetaCyc RXN-17877
Sucrose + Levan n <=> D-Glucose + 6,6-kestotetraose
  unnamed reaction, rxn47054; dG'0 -1.1 +/- 0.6 kcal/mol (eQuilibrator); MetaCyc RXN-9068
O2 + H+ + 2 Reduced-ferredoxins + (25S)-26-oxocholesterol <=> H2O + 2 Oxidized-ferredoxins + (25S)-26-carboxycholesterol
  unnamed reaction, rxn47056; MetaCyc RXN-17654